Regulon: LexA regulon
Organism: Cyanothece sp. ATCC 51142
Source: RegPrecise 3
Regulator type: Transcription factor
Regulation mode: repressor
Size: 3 genes in 3 operons
Method: comparative genomics reconstruction; positions are relative to the first gene's start codon
Biological process: SOS response
Effector: DNA damage
Regulator family: LexA
Regulator locus tag: cce_1899, cce_5074
Regulog: LexA - Cyanobacteria

Regulated operons:
Operon lexA
  Site: AGTACCCATGTTCT at -32 (score 4.7)
  lexA (cce_1899): SOS-response repressor and protease LexA (EC 3.4.21.88)
Operon recA
  Site: AATACTTTTGTACT at -47 (score 4.8)
  recA (cce_4639): Recombinase A
Operon SYNPCC7002_A0856
  Site: ACTACACTTATATT at -34 (score 3.8)
  SYNPCC7002_A0856 (cce_3128): Conserved hypothetical protein, no COGs
